Emvododstat (USAN)
KEGG drug D11890

Properties:
* Formula: C25H20Cl2N2O3
* Exact mass: 466.0851
* Mol weight: 467.34

Efficacy:
* Antineoplastic, Antiviral

Targets:
* VEGFA
* DHODH

Pathways of the targets:
* Pyrimidine metabolism (hsa00240)
* VEGF signaling pathway (hsa04370)
* Pathways in cancer (hsa05200)

Classification:
* Target-based classification of drugs > Cytokines and receptors > Cytokines > Growth factors (RTK-binding) > VEGFA
* Target-based classification of drugs > Enzymes > Oxidoreductases (EC1) > Dehydrogenases > DHODH

Comment:
* Treatment of acute myeloid leukemia and COVID-19

Cross-references:
* CAS: 1256565-36-2
* PubChem: 497620303
